OptFlux repository model iMZ1055: Transporting system (part 2 of 2)
Organism: an organism that the file does not name
197 reactions and 244 genes.

90. malate-H+/Na+-lactate antiporter
   L-Lactate [cytoplasm] + 2 H+(e) [extracellular] + Sodium [cytoplasm] + (S)-Malate(e) [extracellular] <-> 2 H+ [cytoplasm] + (S)-Malate [cytoplasm] + Sodium(e) [extracellular] + L-Lactate(e) [extracellular]
   Genes: BMWSH_3227

91. L-malate transport in via proton symport
   H+(e) [extracellular] + (S)-Malate(e) [extracellular] <-> H+ [cytoplasm] + (S)-Malate [cytoplasm]
   Genes: BMWSH_0035

92. sodium ABC transport system
   H2O [cytoplasm] + ATP [cytoplasm] + Sodium(e) [extracellular] -> H+ [cytoplasm] + ADP [cytoplasm] + Orthophosphate [cytoplasm] + Sodium [cytoplasm]
   Genes: BMWSH_4026 and BMWSH_4027

93. Na+/malate symporter
   Sodium(e) [extracellular] + (S)-Malate(e) [extracellular] -> (S)-Malate [cytoplasm] + Sodium [cytoplasm]
   Genes: BMWSH_3213

94. Sodium-alanine symporter
   Sodium(e) [extracellular] + L-Alanine(e) [extracellular] <-> L-Alanine [cytoplasm] + Sodium [cytoplasm]
   Genes: BMWSH_4896 or BMWSH_2617

95. Proton/sodium-glutamate symport protein
   Sodium(e) [extracellular] + L-Glutamate(e) [extracellular] <-> L-Glutamate [cytoplasm] + Sodium [cytoplasm]
   Genes: BMWSH_2594 or BMWSH_4182 or BMWSH_4793

96. sodium/glutamine symporter
   Sodium(e) [extracellular] + L-Glutamine(e) [extracellular] <-> L-Glutamine [cytoplasm] + Sodium [cytoplasm]
   Genes: BMWSH_1245 or BMWSH_4444

97. transport of malonate
   Sodium(e) [extracellular] + Malonate(e) [extracellular] <-> Malonate [cytoplasm] + Sodium [cytoplasm]
   Genes: BMWSH_4538 and BMWSH_4539

98. Pantothenate sodium symporter
   Sodium(e) [extracellular] + Pantothenate(e) [extracellular] <-> Pantothenate [cytoplasm] + Sodium [cytoplasm]

99. acetoacetate transport via proton symport
   H+(e) [extracellular] + Acetoacetate(e) [extracellular] <-> H+ [cytoplasm] + Acetoacetate [cytoplasm]
   Genes: BMWSH_2392

100. butanoate transport in via proton symport
   H+(e) [extracellular] + Butanoic acid(e) [extracellular] <-> H+ [cytoplasm] + Butanoic acid [cytoplasm]
   Genes: BMWSH_2392

101. acetate transport in/out via proton symport
   H+(e) [extracellular] + Acetate [extracellular] <-> H+ [cytoplasm] + Acetate [cytoplasm]
   Genes: BMWSH_2392

102. melibiose transport in via symport
   H+(e) [extracellular] + Melibiose(e) [extracellular] -> H+ [cytoplasm] + Melibiose [cytoplasm]
   Genes: BMWSH_1554 or BMWSH_3354 or BMWSH_3643

103. glucose:H(+) symporter
   H+(e) [extracellular] + D-Glucose(e) [extracellular] -> H+ [cytoplasm] + D-Glucose [cytoplasm]
   Genes: BMWSH_2849 or (BMWSH_4083 or BMWSH_4191 or BMWSH_4407)

104. D-galactose transport in via proton symport
   H+(e) [extracellular] + D-Galactose(e) [extracellular] <-> H+ [cytoplasm] + D-Galactose [cytoplasm]
   Genes: BMWSH_1554 or BMWSH_3354 or BMWSH_3643

105. inositol transport in via proton symport
   H+(e) [extracellular] + myo-Inositol [extracellular] <-> H+ [cytoplasm] + myo-Inositol [cytoplasm]
   Genes: BMWSH_1554 or BMWSH_3354 or BMWSH_3643

106. D-xylose transport in via proton symport
   H+(e) [extracellular] + D-Xylose(e) [extracellular] <-> H+ [cytoplasm] + D-Xylose [cytoplasm]
   Genes: BMWSH_1639

107. Gluconate permease
   H+(e) [extracellular] + D-Gluconic acid [extracellular] -> H+ [cytoplasm] + D-Gluconic acid [cytoplasm]
   Genes: BMWSH_4096 or BMWSH_4496

108. D-glucarate permease
   H+(e) [extracellular] + D-glucaric acid [extracellular] <-> H+ [cytoplasm] + D-glucarate [cytoplasm]
   Genes: BMWSH_2584

109. galacturonate transport in via proton symport
   H+(e) [extracellular] + D-Galacturonate(e) [extracellular] <-> H+ [cytoplasm] + D-Galacturonate [cytoplasm]
   Genes: BMWSH_2584

110. glucarate transporter
   H+(e) [extracellular] + D-Galactonate(e) [extracellular] <-> H+ [cytoplasm] + D-Galactonate [cytoplasm]
   Genes: BMWSH_4269

111. D-mannose transport in via proton symport
   H+(e) [extracellular] + D-Mannose(e) [extracellular] <-> H+ [cytoplasm] + D-Mannose [cytoplasm]
   Genes: BMWSH_2849

112. allantoin transport in via proton symport
   H+(e) [extracellular] + Allantoin(e) [extracellular] -> H+ [cytoplasm] + Allantoin [cytoplasm]
   Genes: BMWSH_1832 or BMWSH_2979 or BMWSH_4497

113. chorismate transport in/out via proton symport
   H+(e) [extracellular] + Chorismate [extracellular] <-> H+ [cytoplasm] + Chorismate [cytoplasm]

114. folate transport via proton simport
   H+(e) [extracellular] + Folate [extracellular] <-> H+ [cytoplasm] + Folate [cytoplasm]

115. GABA permease
   H+(e) [extracellular] + 4-Aminobutanoate [extracellular] <-> H+ [cytoplasm] + 4-Aminobutanoate [cytoplasm]
   Genes: BMWSH_0173 or BMWSH_1276 or BMWSH_1402 or BMWSH_4486

116. citrate transporter
   H+(e) [extracellular] + Citrate(e) [extracellular] -> H+ [cytoplasm] + Citrate [cytoplasm]
   Genes: BMWSH_0397 or BMWSH_1423 or BMWSH_2567 or BMWSH_2899 or BMWSH_2902 or BMWSH_3378 or BMWSH_3436 or BMWSH_4391 or BMWSH_4725

117. succinate transporter in/out via proton symport
   H+(e) [extracellular] + Succinate(e) [extracellular] <-> H+ [cytoplasm] + Succinate [cytoplasm]
   Genes: BMWSH_4410 and BMWSH_4411

118. fumarate transport in/out via proton symport
   H+(e) [extracellular] + Fumarate(e) [extracellular] <-> H+ [cytoplasm] + Fumarate [cytoplasm]
   Genes: BMWSH_4410 and BMWSH_4411

119. oxaloacetate transport in/out via proton symport
   H+(e) [extracellular] + Oxaloacetate [extracellular] <-> H+ [cytoplasm] + Oxaloacetate [cytoplasm]
   Genes: BMWSH_4410 and BMWSH_4411

120. 2-oxoglutarate transport in via proton symport
   H+(e) [extracellular] + 2-Oxoglutarate(e) [extracellular] <-> H+ [cytoplasm] + 2-Oxoglutarate [cytoplasm]
   Genes: BMWSH_3406 or BMWSH_4754

121. glycine transport
   H+(e) [extracellular] + Glycine(e) [extracellular] <-> H+ [cytoplasm] + Glycine [cytoplasm]
   Genes: (BMWSH_1590 or BMWSH_2031 or BMWSH_2092 or BMWSH_4440) or (BMWSH_1119 or BMWSH_1132 or BMWSH_1260 or BMWSH_1325 or BMWSH_1403 or BMWSH_2545 or BMWSH_2835 or BMWSH_3648 or BMWSH_3661 or BMWSH_3679 or BMWSH_3937 or BMWSH_4260 or BMWSH_4376 or BMWSH_4419 or BMWSH_4543 or BMWSH_4788) or (BMWSH_0316 or BMWSH_0787 or BMWSH_1246 or BMWSH_1828 or BMWSH_2701)

122. D-serine/D-alanine/glycine transporter
   H+(e) [extracellular] + D-Alanine(e) [extracellular] <-> H+ [cytoplasm] + D-Alanine [cytoplasm]
   Genes: (BMWSH_1590 or BMWSH_2031 or BMWSH_2092 or BMWSH_4440) or (BMWSH_1119 or BMWSH_1132 or BMWSH_1260 or BMWSH_1325 or BMWSH_1403 or BMWSH_2545 or BMWSH_2835 or BMWSH_3648 or BMWSH_3661 or BMWSH_3679 or BMWSH_3937 or BMWSH_4260 or BMWSH_4376 or BMWSH_4419 or BMWSH_4543 or BMWSH_4788) or (BMWSH_0316 or BMWSH_0787 or BMWSH_1246 or BMWSH_1828 or BMWSH_2701)

123. lysine-specific permease
   H+(e) [extracellular] + L-Lysine(e) [extracellular] -> H+ [cytoplasm] + L-Lysine [cytoplasm]
   Genes: BMWSH_2668 or BMWSH_2855

124. L-Lysine Exporter
   L-Lysine [cytoplasm] + H+(e) [extracellular] <-> H+ [cytoplasm] + L-Lysine(e) [extracellular]
   Genes: BMWSH_1821 or BMWSH_2032 or BMWSH_3051 or BMWSH_3680

125. Aspartate-proton symporter (L-aspartate transporter)
   H+(e) [extracellular] + L-Aspartate(e) [extracellular] <-> H+ [cytoplasm] + L-Aspartate [cytoplasm]
   Genes: BMWSH_2240 or BMWSH_2605

126. D-serine/D-alanine/glycine transporter
   H+(e) [extracellular] + D-Serine(e) [extracellular] <-> H+ [cytoplasm] + D-Serine [cytoplasm]
   Genes: (BMWSH_1590 or BMWSH_2031 or BMWSH_2092 or BMWSH_4440) or (BMWSH_1119 or BMWSH_1132 or BMWSH_1260 or BMWSH_1325 or BMWSH_1403 or BMWSH_2545 or BMWSH_2835 or BMWSH_3648 or BMWSH_3661 or BMWSH_3679 or BMWSH_3937 or BMWSH_4260 or BMWSH_4376 or BMWSH_4419 or BMWSH_4543 or BMWSH_4788) or (BMWSH_0316 or BMWSH_0787 or BMWSH_1246 or BMWSH_1828 or BMWSH_2701)

127. Proton/sodium-glutamate symport protein
   H+(e) [extracellular] + L-Glutamate(e) [extracellular] -> H+ [cytoplasm] + L-Glutamate [cytoplasm]
   Genes: BMWSH_1876 or BMWSH_2594 or BMWSH_4182 or BMWSH_4793

128. transport of cysteine
   H+(e) [extracellular] + L-Cysteine [extracellular] <-> H+ [cytoplasm] + L-Cysteine [cytoplasm]
   Genes: (BMWSH_1590 or BMWSH_2031 or BMWSH_2092 or BMWSH_4440) or (BMWSH_1119 or BMWSH_1132 or BMWSH_1260 or BMWSH_1325 or BMWSH_1403 or BMWSH_2545 or BMWSH_2835 or BMWSH_3648 or BMWSH_3661 or BMWSH_3679 or BMWSH_3937 or BMWSH_4260 or BMWSH_4376 or BMWSH_4419 or BMWSH_4543 or BMWSH_4788) or (BMWSH_0316 or BMWSH_0787 or BMWSH_1246 or BMWSH_1828 or BMWSH_2701)

129. L-histidine transport in via proton symport
   H+(e) [extracellular] + L-Histidine [extracellular] <-> H+ [cytoplasm] + L-Histidine [cytoplasm]
   Genes: BMWSH_3224

130. L-asparagine transport in via proton symport
   H+(e) [extracellular] + L-Asparagine [extracellular] <-> H+ [cytoplasm] + L-Asparagine [cytoplasm]
   Genes: (BMWSH_1590 or BMWSH_2031 or BMWSH_2092 or BMWSH_4440) or (BMWSH_1119 or BMWSH_1132 or BMWSH_1260 or BMWSH_1325 or BMWSH_1403 or BMWSH_2545 or BMWSH_2835 or BMWSH_3648 or BMWSH_3661 or BMWSH_3679 or BMWSH_3937 or BMWSH_4260 or BMWSH_4376 or BMWSH_4419 or BMWSH_4543 or BMWSH_4788) or (BMWSH_0316 or BMWSH_0787 or BMWSH_1246 or BMWSH_1828 or BMWSH_2701)

131. L-arginine transport in via proton symport
   H+(e) [extracellular] + L-Arginine(e) [extracellular] <-> H+ [cytoplasm] + L-Arginine [cytoplasm]
   Genes: (BMWSH_1590 or BMWSH_2031 or BMWSH_2092 or BMWSH_4440) or (BMWSH_1119 or BMWSH_1132 or BMWSH_1260 or BMWSH_1325 or BMWSH_1403 or BMWSH_2545 or BMWSH_2835 or BMWSH_3648 or BMWSH_3661 or BMWSH_3679 or BMWSH_3937 or BMWSH_4260 or BMWSH_4376 or BMWSH_4419 or BMWSH_4543 or BMWSH_4788) or (BMWSH_0316 or BMWSH_0787 or BMWSH_1246 or BMWSH_1828 or BMWSH_2701)

132. arginine/ornithine antiporter
   L-Ornithine [cytoplasm] + L-Arginine(e) [extracellular] <-> L-Arginine [cytoplasm] + L-Ornithine(e) [extracellular]
   Genes: BMWSH_4542

133. Branched chain amino acid:H+ symporter (Isoleucine)
   H+(e) [extracellular] + L-Isoleucine(e) [extracellular] <-> H+ [cytoplasm] + L-Isoleucine [cytoplasm]
   Genes: BMWSH_1967

134. Branched chain amino acid:H+ symporter (leucine)
   H+(e) [extracellular] + L-Leucine(e) [extracellular] <-> H+ [cytoplasm] + L-Leucine [cytoplasm]
   Genes: BMWSH_1967

135. Branched chain amino acid:H+ symporter (valine)
   H+(e) [extracellular] + L-Valine(e) [extracellular] <-> H+ [cytoplasm] + L-Valine [cytoplasm]
   Genes: BMWSH_1967

136. L-threonine transport in via proton symport
   H+(e) [extracellular] + L-Threonine [extracellular] <-> H+ [cytoplasm] + L-Threonine [cytoplasm]
   Genes: (BMWSH_1590 or BMWSH_2031 or BMWSH_2092 or BMWSH_4440) or (BMWSH_1119 or BMWSH_1132 or BMWSH_1260 or BMWSH_1325 or BMWSH_1403 or BMWSH_2545 or BMWSH_2835 or BMWSH_3648 or BMWSH_3661 or BMWSH_3679 or BMWSH_3937 or BMWSH_4260 or BMWSH_4376 or BMWSH_4419 or BMWSH_4543 or BMWSH_4788) or (BMWSH_0316 or BMWSH_0787 or BMWSH_1246 or BMWSH_1828 or BMWSH_2701)

137. homoserine/threonine resistance transporter
   L-Threonine [cytoplasm] + H+(e) [extracellular] <-> H+ [cytoplasm] + L-Threonine [extracellular]
   Genes: BMWSH_1652 Closed in the default model.

138. L-serine transport in via proton symport
   H+(e) [extracellular] + L-Serine(e) [extracellular] <-> H+ [cytoplasm] + L-Serine [cytoplasm]
   Genes: (BMWSH_1590 or BMWSH_2031 or BMWSH_2092 or BMWSH_4440) or (BMWSH_1119 or BMWSH_1132 or BMWSH_1260 or BMWSH_1325 or BMWSH_1403 or BMWSH_2545 or BMWSH_2835 or BMWSH_3648 or BMWSH_3661 or BMWSH_3679 or BMWSH_3937 or BMWSH_4260 or BMWSH_4376 or BMWSH_4419 or BMWSH_4543 or BMWSH_4788) or (BMWSH_0316 or BMWSH_0787 or BMWSH_1246 or BMWSH_1828 or BMWSH_2701)

139. Phenylalanine:H+ symporter
   H+(e) [extracellular] + L-Phenylalanine [extracellular] <-> H+ [cytoplasm] + L-Phenylalanine [cytoplasm]
   Genes: BMWSH_4837

140. L-tyrosine transport in/out via proton symport
   H+(e) [extracellular] + L-Tyrosine [extracellular] <-> H+ [cytoplasm] + L-Tyrosine [cytoplasm]
   Genes: BMWSH_4837

141. L-tryptophan transport in via proton symport
   H+(e) [extracellular] + L-Tryptophan(e) [extracellular] <-> H+ [cytoplasm] + L-Tryptophan [cytoplasm]
   Genes: BMWSH_4837

142. Uracil ion-coupled transport
   H+(e) [extracellular] + Uracil(e) [extracellular] <-> H+ [cytoplasm] + Uracil [cytoplasm]
   Genes: BMWSH_0972 or (BMWSH_1832 or BMWSH_2979 or BMWSH_4497) or (BMWSH_3753 or BMWSH_3945)

143. acetoin transport
   (R)-Acetoin [extracellular] <-> (R)-Acetoin [cytoplasm]

144. 2,3,-butanediol transport
   (R,R)-2,3-Butanediol [extracellular] <-> (R,R)-2,3-Butanediol [cytoplasm]

145. glycerol uptake facilitator protein
   Glycerol(e) [extracellular] <-> Glycerol [cytoplasm]
   Genes: BMWSH_4701

146. transport meso-2,6-Diaminoheptanedioate
   meso-2,6-Diaminoheptanedioate [extracellular] <-> meso-2,6-Diaminoheptanedioate [cytoplasm]

147. transport 2-dehydro-D-gluconate
   2-dehydro-D-gluconate [extracellular] <-> 2-dehydro-D-gluconate [cytoplasm]

148. transport cellotetraose
   cellotetraose [extracellular] <-> cellotetraose [cytoplasm]

149. Glutathione transporter
   Glutathione(e) [extracellular] <-> Glutathione [cytoplasm]

150. ethanol transporter
   Ethanol [extracellular] <-> Ethanol [cytoplasm]

151. transport cellobiose
   cellobiose [extracellular] <-> cellobiose [cytoplasm]

152. transport L-sorbose
   L-sorbose(e) [extracellular] <-> L-sorbose [cytoplasm]

153. transport Gentiobiose
   gentiobiose [extracellular] <-> gentiobiose [cytoplasm]

154. transport raffinose
   Raffinose [extracellular] <-> Raffinose [cytoplasm]
   Genes: BMWSH_3643

155. transport D-glucuronate
   D-Glucuronate [extracellular] <-> D-Glucuronate [cytoplasm]

156. transport D-erythrose
   D-erythrose [extracellular] <-> D-erythrose [cytoplasm]

157. transport 3-Phospho-D-glycerate
   3-Phospho-D-glycerate [extracellular] <-> 3-Phospho-D-glycerate [cytoplasm]

158. (R)-3-Hydroxybutanoate transport
   (R)-3-Hydroxybutanoate(e) [extracellular] <-> (R)-3-Hydroxybutanoate [cytoplasm]

159. Orotidine 5'-phosphate transporter
   Orotidine 5'-phosphate [extracellular] <-> Orotidine 5'-phosphate [cytoplasm]

160. transport adenine
   Adenine [extracellular] <-> Adenine [cytoplasm]

161. transport guanosine
   Guanosine [extracellular] <-> Guanosine [cytoplasm]

162. Nicotinic acid uptake
   Nicotinate [extracellular] <-> Nicotinate [cytoplasm]

163. biotin transporter
   Biotin(e) [extracellular] <-> Biotin [cytoplasm]

164. adenosylcobalamin (5'-phosphate) synthase, EC 2.7.8.26
   Cobamide coenzyme [cytoplasm] <-> Cobamide coenzyme [extracellular]
   Genes: BMWSH_3282

165. Dihydroorotate transporter
   (S)-Dihydroorotate [extracellular] <-> (S)-Dihydroorotate [cytoplasm]

166. The orotate transporter
   Orotate [extracellular] <-> Orotate [cytoplasm]
   Genes: BMWSH_2094 or BMWSH_2095

167. thiamine transporter ThiT
   Thiamine(e) [extracellular] -> Thiamine [cytoplasm]
   Genes: BMWSH_2669

168. transport CDP-glycerol
   CDP-glycerol [extracellular] <-> CDP-glycerol [cytoplasm]

169. transport 1,2-diacyl-sn-glycerol 3-phosphate
   1,2-diacyl-sn-glycerol 3-phosphate [extracellular] <-> 1,2-diacyl-sn-glycerol 3-phosphate [cytoplasm]

170. transport UDP-glucose
   UDP-glucose [extracellular] <-> UDP-glucose [cytoplasm]

171. transport diglucosyl-1,2 diacylglycerol
   diglucosyl-1,2 diacylglycerol [extracellular] <-> diglucosyl-1,2 diacylglycerol [cytoplasm]

172. transport UDP-N-acetyl-D-glucosamine
   UDP-N-acetyl-D-glucosamine [extracellular] <-> UDP-N-acetyl-D-glucosamine [cytoplasm]

173. transport 3-hydroxybenzoate
   3-hydroxybenzoate [extracellular] <-> 3-hydroxybenzoate [cytoplasm]

174. transport phenylpyruvate
   Phenylpyruvate [extracellular] <-> Phenylpyruvate [cytoplasm]

175. transport cellotriose
   cellotriose [extracellular] <-> cellotriose [cytoplasm]

176. transport mercaptopyruvate
   Mercaptopyruvate [extracellular] <-> Mercaptopyruvate [cytoplasm]

177. transport turanose
   turanose [extracellular] <-> turanose [cytoplasm]

178. Orthophosphate-ABC transport
   H2O [cytoplasm] + ATP [cytoplasm] + Orthophosphate(e) [extracellular] -> H+ [cytoplasm] + ADP [cytoplasm] + 2 Orthophosphate [cytoplasm]
   Genes: BMWSH_0623 and BMWSH_0624 and BMWSH_0622 and BMWSH_0723

179. Deoxyadenosine transport
   H+(e) [extracellular] + Deoxyadenosine(e) [extracellular] <-> H+ [cytoplasm] + Deoxyadenosine [cytoplasm]
   Genes: BMWSH_4420 or (BMWSH_1832 or BMWSH_1979 or BMWSH_4497)

180. Xanthine ion-coupled transport
   H+(e) [extracellular] + Xanthine(e) [extracellular] <-> H+ [cytoplasm] + Xanthine [cytoplasm]
   Genes: BMWSH_3778 or (BMWSH_3753 or BMWSH_3945) or BMWSH_4420 or (BMWSH_1832 or BMWSH_1979 or BMWSH_4497)

181. Cytidine ion-coupled transport
   H+(e) [extracellular] + Cytidine(e) [extracellular] <-> H+ [cytoplasm] + Cytidine [cytoplasm]
   Genes: BMWSH_1615 or BMWSH_2417

182. Uridine ion-coupled transport
   H+(e) [extracellular] + Uridine(e) [extracellular] <-> H+ [cytoplasm] + Uridine [cytoplasm]
   Genes: BMWSH_1615 or BMWSH_2417

183. deoxyuridine transport in via proton symport
   H+(e) [extracellular] + Deoxyuridine(e) [extracellular] <-> H+ [cytoplasm] + Deoxyuridine [cytoplasm]
   Genes: BMWSH_1615 or BMWSH_2417

184. deoxyinosine transport in via proton symport
   H+(e) [extracellular] + Deoxyinosine(e) [extracellular] <-> H+ [cytoplasm] + Deoxyinosine [cytoplasm]
   Genes: BMWSH_4420 or (BMWSH_1832 or BMWSH_1979 or BMWSH_4497)

185. Thymidine ion-coupled transport
   H+(e) [extracellular] + Thymidine(e) [extracellular] <-> H+ [cytoplasm] + Thymidine [cytoplasm]
   Genes: BMWSH_1615 or BMWSH_2417

186. adenosine transport
   H+(e) [extracellular] + Adenosine(e) [extracellular] <-> H+ [cytoplasm] + Adenosine [cytoplasm]
   Genes: BMWSH_4420 or (BMWSH_1832 or BMWSH_1979 or BMWSH_4497)

187. guanine transport in via proton symport
   H+(e) [extracellular] + Guanine [extracellular] <-> H+ [cytoplasm] + Guanine [cytoplasm]
   Genes: BMWSH_4420 or (BMWSH_4031 or BMWSH_4976 or BMWSH_4294) or (BMWSH_1832 or BMWSH_1979 or BMWSH_4497)

188. Inosine transport
   H+(e) [extracellular] + Inosine(e) [extracellular] <-> H+ [cytoplasm] + Inosine [cytoplasm]
   Genes: BMWSH_4420 or (BMWSH_1832 or BMWSH_1979 or BMWSH_4497)

189. deoxyguanosine transport in via proton symport
   H+(e) [extracellular] + Deoxyguanosine(e) [extracellular] <-> H+ [cytoplasm] + Deoxyguanosine [cytoplasm]
   Genes: BMWSH_4420 or (BMWSH_1832 or BMWSH_1979 or BMWSH_4497)

190. Deoxycytidine ion-coupled transport
   H+(e) [extracellular] + Deoxycytidine(e) [extracellular] <-> H+ [cytoplasm] + Deoxycytidine [cytoplasm]
   Genes: BMWSH_1615 or BMWSH_2417

191. UMP transport in via proton symport
   H+(e) [extracellular] + UDP-N-acetylmuramoyl-L-alanyl-D-glutamyl-meso-2,6-diaminopimeloyl-D-alanyl-D-alanine [extracellular] <-> H+ [cytoplasm] + UDP-N-acetylmuramoyl-L-alanyl-D-glutamyl-meso-2,6-diaminopimeloyl-D-alanyl-D-alanine [cytoplasm]
   Genes: BMWSH_1615 or BMWSH_2417

192. purine-cytosine permease
   H+(e) [extracellular] + Cytosine(e) [extracellular] -> H+ [cytoplasm] + Cytosine [cytoplasm]
   Genes: (BMWSH_1832 or BMWSH_2979 or BMWSH_4497) or (BMWSH_1615 or BMWSH_2417)

193. thymine transport
   H+(e) [extracellular] + Thymine [extracellular] <-> H+ [cytoplasm] + Thymine [cytoplasm]
   Genes: BMWSH_1615 or BMWSH_2417

194. Hypoxanthine ion-coupled transport
   H+(e) [extracellular] + Hypoxanthine(e) [extracellular] <-> H+ [cytoplasm] + Hypoxanthine [cytoplasm]
   Genes: (BMWSH_4031 or BMWSH_4976 or BMWSH_4294) or BMWSH_4420 or (BMWSH_1832 or BMWSH_1979 or BMWSH_4497)

195. riboflavin transport in/out via proton symport
   H+(e) [extracellular] + Riboflavin(e) [extracellular] <-> H+ [cytoplasm] + Riboflavin [cytoplasm]
   Genes: BMWSH_0868

196. FMN permease
   H+(e) [extracellular] + FMN [extracellular] -> H+ [cytoplasm] + FMN [cytoplasm]

197. ethanolamine transmembrane permease transporter
   H+(e) [extracellular] + Ethanolamine [extracellular] <-> H+ [cytoplasm] + Ethanolamine [cytoplasm]
   Genes: BMWSH_2673